SKS1 (SGD:S000005947)
Organism: Saccharomyces cerevisiae S288C
Type: Gene Ontology causal activity model

Annotated activities:
- SKS1 acts in positive regulation of transcription by RNA polymerase II [genetic interaction: PMID 8948096]
- SKS1 acts in pseudohyphal growth [mutant phenotype: PMID 24603354]
- SKS1 acts in regulation of D-glucose transmembrane transport [genetic interaction: PMID 8948096]
- SKS1 has protein kinase activity [high throughput direct assay: PMID 16319894]
- SKS1 has protein serine/threonine kinase activity [sequence similarity: PMID 8948096]
Other statements:
- SKS1 (located in cytoplasm) [high throughput direct assay: PMID 14562095]
- SKS1 (located in nucleus) [direct assay: PMID 18417610]